Ortholog: AP2-associated kinase
KEGG ortholog K08853
Symbol: AAK
EC: 2.7.11.1

## Functional classification
* KEGG Orthology (KO) > Brite Hierarchies > Protein families: metabolism > Protein kinases
* KEGG Orthology (KO) > Brite Hierarchies > Protein families: genetic information processing > Membrane trafficking
* Enzymes > 2. Transferases > 2.7  Transferring phosphorus-containing groups > 2.7.11  Protein-serine/threonine kinases > 2.7.11.1  non-specific serine/threonine protein kinase
* Protein kinases > Serine/threonine kinases: Other > NAK family [OT]
* Membrane trafficking > Endocytosis > Clathrin-mediated endocytosis > Kinases

## Genes in model organisms
* Homo sapiens (human): AAK1
* Mus musculus (house mouse): Aak1
* Drosophila melanogaster (fruit fly): Nak
* Caenorhabditis elegans (nematode): sel-5
* Saccharomyces cerevisiae (budding yeast): PRK1, ARK1
* Arabidopsis thaliana (thale cress): AT2G32850
* Rattus norvegicus (rat): Aak1
* Danio rerio (zebrafish): aak1b, aak1a
* Schizosaccharomyces pombe (fission yeast): ppk38, ppk30
* Oryza sativa japonica (Japanese rice): 4329833, 4346601

## References
* Conner SD and Schmid SL. Differential requirements for AP-2 in clathrin-mediated endocytosis. J Cell Biol 162:773-9 (2003) doi:10.1083/jcb.200304069
